Organism: Caenorhabditis elegans

Member: Dihydropyrimidine dehydrogenase [NADP(+)], gene dpyd-1, UniProt Q18164, EC 1.3.1.2
  uracil + NADPH + H(+) => 5,6-dihydrouracil + NADP(+) [RHEA:18093]
  thymine + NADPH + H(+) => 5,6-dihydrothymine + NADP(+) [RHEA:58284]
  Cofactors: FAD, FMN, [4Fe-4S] cluster
  Location: Cytoplasm, cytosol

Pathway: beta-alanine biosynthesis (amino-acid biosynthesis) in Caenorhabditis elegans.
